GABP(gamma)1-E2F1-DP1 complex
Homo sapiens, CORUM

Functions: G1/S transition of mitotic cell cycle; DNA binding; nucleus; apoptotic process; positive regulation of DNA-templated transcription
Cell line: Saos-2 cells
Purification: electrophoretic mobility supershift assay
Reference: PMID 11884602

Subunits (3):
- E2F1 (E2F transcription factor 1): Transcription factor E2F1
- GABPB2 (GA binding protein transcription factor subunit beta 2): GA-binding protein subunit beta-2
- TFDP1 (transcription factor Dp-1): Transcription factor Dp-1
